increased，Vascular endothelial dysfunction leads to Increase, Vascular disrupting effects
Key event relationship 3297, AOP-Wiki
Upstream event: increased，Vascular endothelial dysfunction
Downstream event: Increase, Vascular disrupting effects

Part of:
- Adverse outcome pathway of PFAS-induced vascular disrupting effects  via activating oxidative stress related pathways (AOP 538)